Pathway figure: Simplified metabolic network of Escherichia coli for substrate uptake, mixed acid fermentation pathways and 2,3-butanediol production
Paper: Engineered E. coli W enables efficient 2,3-butanediol production from glucose and sugar beet molasses using defined minimal medium as economic basis. Anna Maria Erian, et al. Microb Cell Fact. 2018;17:190. PMC6267845, Fig. 1
Text mining of the figure suggests these Homo sapiens genes: MAP4K3, PTS, IGFALS, FXN

Caption: Simplified metabolic network of Escherichia coli for substrate uptake, mixed acid fermentation pathways and 2,3-butanediol production. Green arrows/genes represent the introduced heterologous 2,3-butanediol pathway. Red crosses/genes indicate genes knocked-out in E. coli ∆ldhA ∆adhE ∆pta ∆frdA/445_Ediss (445_Ediss ∆4) and the purple cross/gene indicates the additional knock-out in E. coli ∆ldhA ∆adhE ∆pta ∆frdA ∆pykA/445_Ediss (445_Ediss ∆5)
